Automatic matches of the figure's words to Homo sapiens gene names (unchecked): NODAL, SMAD1, BAMBI, ACVR2B, SOX17, SMAD2, NFKB1, SMAD4, EGF, UBE2D1, JUN, FOXH1, FOXG1

Caption: Analysis of Nodal signaling processes in ERK1MO and ERK2MO gene expression profiles. The Nodal signaling pathways has been overlaid with gene-expression colour criterion and ratios of gene-expression from the program GenMAPP: yellow = up-regulated by ERK1MO (ratio > 1), blue = down-regulated by ERK1MO (ratio <1), red = up-regulated by ERK2MO (ratio > 1), green = down-regulated by ERK2MO (ratio <1), gray = gene is not present on the Agilent zebrafish 22k microarrays or in the GenMAPP database, white = not significantly changed. The genes that were affected in their expression in both ERK1 and ERK2 morphants show multicolored gene-boxes with the expression ratios for both conditions depicted on the right of the gene; the ration for ERK1 knockdown at the top and ERK2 knockdown below. At the right side of the figure a list of responsive target-genes is listed for the Nodal signaling pathway. The bottom right of the figure shows a small representation of the predicted Nodal signaling activity (dark gray) in the wild type embryos, based on the potential range of signals and the expression patterns and range of antagonists adopted from Schier and Talbot (2005), late blastula stage, lateral view, dorsal to right and animal pole to top.
Paper: ERK1 and ERK2 MAPK are key regulators of distinct gene sets in zebrafish embryogenesis. SF Gabby Krens, et al. BMC Genomics. 2008;9:196-196. PMC2390552, F6
Pathway figure: Analysis of Nodal signaling processes in ERK1MO and ERK2MO gene expression profiles
